Caption: Chemical structure of selected host-targeting compounds. Inhibitor of the viral entry and membrane fusion: chloroquine, hydroxychloroquine, obatoclax, niclosamide, nitazoxanide, and 5-(N-ethyl-N-isopropyl)amiloride. Inhibitor of the lipid pathway: orlistat, cerulenin, CAY10566, tivozanib, pimozide, 5-tetradecyloxy-2-furoic acid, imipramine, U18999A, and LXR-623. Inhibitor of the pyrimidine and purine synthesis: ribavirin, merimepodip, mycophenolic acid, 6-azauridine, DD264, antimycin A1a, RYL-634, and atovaquone.
Paper: Antivirals against the Chikungunya Virus. Verena Battisti, et al. Viruses. 2021 Jul;13(7):1307. PMC8310245, F3
Pathway figure: Antivirals against the Chikungunya Virus
